Left side:
- (S)-malate [(S)-malate(2−)] (inside): CHEBI:15589; formula C4H4O5, charge -2; SMILES O=C([O-])C[C@H](O)C(=O)[O-]
- succinate [succinate(2−)] (outside): CHEBI:30031; formula C4H4O4, charge -2; SMILES O=C([O-])CCC(=O)[O-]
Right side:
- (S)-malate [(S)-malate(2−)] (outside): CHEBI:15589; formula C4H4O5, charge -2; SMILES O=C([O-])C[C@H](O)C(=O)[O-]
- succinate [succinate(2−)] (inside): CHEBI:30031; formula C4H4O4, charge -2; SMILES O=C([O-])CCC(=O)[O-]
Reaction SMILES (left to right): O=C([O-])C[C@H](O)C(=O)[O-].O=C([O-])CCC(=O)[O-]>>O=C([O-])C[C@H](O)C(=O)[O-].O=C([O-])CCC(=O)[O-]
Status: approved, transport across a membrane, chemically balanced.

Enzymes curated in Swiss-Prot (14 proteins, 10 organisms):
- Caenorhabditis elegans: slc-25a10, Mitochondrial dicarboxylate carrier (G5EE96; experimental; PMID:9733776)
- Escherichia coli (strain K12): dcuA, C4-dicarboxylate transporter DcuA (P0ABN5; physiological direction right-to-left; experimental; PMID:7961398); dcuB, Anaerobic C4-dicarboxylate transporter DcuB (P0ABN9; physiological direction right-to-left; experimental; PMID:7961398)
- Rattus norvegicus (Rat): Slc25a10, Mitochondrial dicarboxylate carrier (O89035; experimental; PMID:3355813, PMID:9733776)
- Escherichia coli O157:H7: dcuA, C4-dicarboxylate transporter DcuA (P0ABN7; physiological direction right-to-left; by similarity); dcuB, Anaerobic C4-dicarboxylate transporter DcuB (P0ABP1; physiological direction right-to-left; by similarity)
- Escherichia coli O6:H1 (strain CFT073 / ATCC 700928 / UPEC): dcuA, C4-dicarboxylate transporter DcuA (P0ABN6; physiological direction right-to-left; by similarity); dcuB, Anaerobic C4-dicarboxylate transporter DcuB (P0ABP0; physiological direction right-to-left; by similarity)
- Haemophilus influenzae (strain ATCC 51907 / DSM 11121 / KW20 / Rd): dcuB, Anaerobic C4-dicarboxylate transporter DcuB (P44855; physiological direction right-to-left; by similarity)
- Homo sapiens (Human): SLC25A10, Mitochondrial dicarboxylate carrier (Q9UBX3; by similarity)
- Mus musculus (Mouse): Slc25a10, Mitochondrial dicarboxylate carrier (Q9QZD8; by similarity)
- Serratia marcescens: dcuA, C4-dicarboxylate transporter DcuA (P40684; physiological direction right-to-left; by similarity)
- Shigella flexneri: dcuA, C4-dicarboxylate transporter DcuA (P0ABN8; physiological direction right-to-left; by similarity); dcuB, Anaerobic C4-dicarboxylate transporter DcuB (P0ABP2; physiological direction right-to-left; by similarity)

These participants make up RHEA:29327: (S)-malate(in) + succinate(out) = (S)-malate(out) + succinate(in)
Cross-references: EcoCyc TRANS-RXN-106B; MetaCyc TRANS-RXN-106B
